Organism: Haloquadratum walsbyi (strain DSM 16790 / HBSQ001)

Member: Formate--tetrahydrofolate ligase, gene fhs (HQ_1768A), UniProt Q18JB5, EC 6.3.4.3
  (6S)-5,6,7,8-tetrahydrofolate + formate + ATP = (6R)-10-formyltetrahydrofolate + ADP + phosphate [RHEA:20221]
  Evidence for the pathway: by sequence model
Member: Bifunctional protein FolD, gene folD (HQ_2790A), UniProt Q18GK1, EC 1.5.1.5, 3.5.4.9
  (6R)-5,10-methylene-5,6,7,8-tetrahydrofolate + NADP(+) = (6R)-5,10-methenyltetrahydrofolate + NADPH [RHEA:22812]
  (6R)-5,10-methenyltetrahydrofolate + H2O = (6R)-10-formyltetrahydrofolate + H(+) [RHEA:23700]
  Evidence for the pathway: by sequence model
Member: Serine hydroxymethyltransferase, gene glyA (HQ_2791A), UniProt Q18GK0, EC 2.1.2.1
  (6R)-5,10-methylene-5,6,7,8-tetrahydrofolate + glycine + H2O = (6S)-5,6,7,8-tetrahydrofolate + L-serine [RHEA:15481]
  Cofactors: pyridoxal 5'-phosphate
  Location: Cytoplasm
  Function: Catalyzes the reversible interconversion of serine and glycine with tetrahydrofolate (THF) serving as the one-carbon carrier. Also exhibits THF-independent aldolase activity toward beta-hydroxyamino acids, producing glycine and aldehydes, via a retro-aldol mechanism.
  Evidence for the pathway: by sequence model

Pathway: tetrahydrofolate interconversion (one-carbon metabolism) in Haloquadratum walsbyi (strain DSM 16790 / HBSQ001).
